Reaction: UMP + Man(2NAc3NAc)A-(beta1,3)-Fuc2NAc-PP-Undecaprenyl = Fuc2NAc-PP-Undecaprenyl + UDP-N-acetyl-D-mannosamine (2NAc(CH3C=NH)) acid
Not balanced or not checked.
Compounds:
- UMP (MNXM1104823; chebi:57865), C9H11N2O9P, charge -2, SMILES O=C1C=CN([C@@H]2O[C@H](COP(=O)([O-])[O-])[C@@H](O)[C@H]2O)C(=O)N1
- Man(2NAc3NAc)A-(beta1,3)-Fuc2NAc-PP-Undecaprenyl (MNXM12191; seedM:cpd17099)
- Fuc2NAc-PP-Undecaprenyl (MNXM11606; seedM:cpd17098)
- UDP-N-acetyl-D-mannosamine (2NAc(CH3C=NH)) acid (MNXM13222; seedM:cpd17093)

The same reaction in each source database:
- ModelSEED: UDP-N-acetyl-D-mannosamine (2NAc(CH3C=NH)) acid + Fuc2NAc-PP-Undecaprenyl = UMP + Man(2NAc3NAc)A-(beta1,3)-Fuc2NAc-PP-Undecaprenyl

Names: Man(2NAc3NAc)A-(beta1,3)-Fuc2NAc-PP-undecap synthesis; MFNAcPPUNDs

Source identifiers: ModelSEED rxn13922
MetaNetX MNXR137830
